MNXR163998: reaction in the MetaNetX namespace

Reaction: H(+) (MNXM1) + sulfite (MNXM726339) + an oxidized glutaredoxin (MNXM733039) + L-cysteine (MNXM738068) = S-sulfo-L-cysteine (MNXM732924) + a reduced glutaredoxin (MNXM738115)
Mass and charge balanced.
Compounds:
- H(+) (MNXM1; mnx:PROTON), H, charge 1, SMILES [H+]
- sulfite (MNXM726339; chebi:17359), O3S, charge -2, SMILES O=S([O-])[O-]
- an oxidized glutaredoxin (MNXM733039; metacycM:Ox-Glutaredoxins), C10H13N5O4S2*4, charge 0, SMILES [*]NC(=O)C1CSSCC(N[*])C(=O)NC([*])C(=O)NC([*])C(=O)N1
- L-cysteine (MNXM738068; chebi:35235), C3H7NO2S, charge 0, SMILES [NH3+][C@@H](CS)C(=O)[O-]
- S-sulfo-L-cysteine (MNXM732924; chebi:62225), C3H6NO5S2, charge -1, SMILES [NH3+][C@@H](CSS(=O)(=O)[O-])C(=O)[O-]
- a reduced glutaredoxin (MNXM738115; metacycM:Red-Glutaredoxins), C10H15N5O4S2*4, charge 0, SMILES [*]NC(=O)C(CS)NC(=O)C([*])NC(=O)C([*])NC(=O)C(CS)N[*]

The same reaction in each source database:
- MetaCyc RXN-18586: S-sulfo-L-cysteine + a reduced glutaredoxin => L-cysteine + sulfite + an oxidized glutaredoxin + H+
